alpha 1,4-N-acetylglucosaminyltransferase
KEGG ortholog K08251
Symbol: A4GNT
EC: 2.4.1.-

## Reactions catalysed
* G02047 + 2 UDP-N-acetyl-D-glucosamine <=> G06302 + 2 UDP (R07131)

## Functional classification
* KEGG Orthology (KO) > Brite Hierarchies > Protein families: metabolism > Glycosyltransferases
* Glycosyltransferases > Glycan extension > O-Glycan
* Glycosyltransferase reactions [br08203.html] > N-Acetylglucosaminyltransferase reactions

## Genes in model organisms
* Homo sapiens (human): A4GNT
* Mus musculus (house mouse): A4gnt
* Rattus norvegicus (rat): A4gnt

## Cross-references
* GO: 0008375
* CAZy: GT32

## References
* Nakayama J et al. Expression cloning of a human alpha1, 4-N-acetylglucosaminyltransferase that forms GlcNAcalpha1-->4Galbeta-->R, a glycan specifically expressed in the gastric gland mucous cell-type mucin. Proc Natl Acad Sci U S A 96:8991-6 (1999) doi:10.1073/pnas.96.16.8991
